Phosphonoacetaldehyde hydrolase (gene PHNX, UniProt Q5PFR1, HMDBP14037); also called Phosphonatase, Phosphonoacetaldehyde phosphonohydrolase

Organism: Salmonella enterica subsp. enterica serovar Paratyphi A str. ATCC 9150
EC: 3.11.1.1
Specific function: Involved in phosphonate degradation.

Associated metabolites:
phosphonoacetaldehyde

Pathways:
Microbial metabolism in diverse environments (map01120); Phosphonate and phosphinate metabolism (map00440)

Gene Ontology:
Biological process: organic phosphonate catabolic process
Molecular function: magnesium ion binding; phosphonoacetaldehyde hydrolase activity

References:
PMID 15531882